KIF5C: innate immunity interactions
Curated in InnateDB. Organism: Homo sapiens.

EGR1 interacts with KIF5C (physical association; KIF5C dna). chromatin immunoprecipitation assay, prostate cancer cell line, PMID 19032775